Probucol
Homo sapiens, Comparative Toxicogenomics Database, MeSH D011341

Probucol results in decreased activity of protein SNP:
- KCNH2 (PMID 15043509)

Interactions in context:
- Probucol inhibits the reaction [TGFB1 protein results in increased expression of ACTA2 protein] (PMID 22129737)
- Cilostazol promotes the reaction [Probucol inhibits the reaction [TNF protein results in increased expression of CCL2]] (PMID 19967051)
- Probucol inhibits the reaction [TNF protein results in increased expression of CCL2] (PMID 19967051)
- Probucol promotes the reaction [Cilostazol inhibits the reaction [TNF protein results in increased expression of CCL2]] (PMID 19967051)
- Probucol inhibits the reaction [Copper results in increased activity of F3 protein] (PMID 7600656)
- Probucol inhibits the reaction [TNF protein results in increased expression of MMP2 protein] (PMID 17964422)
- Probucol inhibits the reaction [TNF protein results in increased expression of MMP9 protein] (PMID 17964422)
- Probucol inhibits the reaction [TNF protein results in increased expression of SELE protein] (PMID 16769766)
- Probucol inhibits the reaction [SNCA protein results in increased susceptibility to Rotenone] (PMID 16239214)
- Probucol inhibits the reaction [TGFB1 protein results in increased abundance of Reactive Oxygen Species] (PMID 22129737)
- [Cilostazol co-treated with Probucol] inhibits the reaction [Lipopolysaccharides results in increased expression of TNF protein] (PMID 19967051)
- Cilostazol promotes the reaction [Probucol inhibits the reaction [TNF protein results in increased expression of VCAM1]] (PMID 19967051)
- Probucol inhibits the reaction [TNF protein results in increased expression of VCAM1] (PMID 19967051)
- Probucol inhibits the reaction [TNF protein results in increased expression of VCAM1 protein] (PMID 16769766)
- Probucol promotes the reaction [Cilostazol inhibits the reaction [TNF protein results in increased expression of VCAM1]] (PMID 19967051)

Effects on cell and tissue processes:
- Probucol results in decreased lipoprotein oxidation, in Plasma (PMID 11723413)
- Probucol results in decreased membrane lipid catabolic process (PMID 2043128)
- Cilostazol promotes the reaction [Probucol inhibits the reaction [Lipopolysaccharides results in increased response to oxidative stress]], in Coronary Vessels, Endothelial Cells, Cell Line (PMID 19967051)
- Probucol inhibits the reaction [Lipopolysaccharides results in increased response to oxidative stress], in Coronary Vessels, Endothelial Cells, Cell Line (PMID 19967051)
